RHEA:64196: an N-(fatty acyl)-L-lysine + H2O = L-lysine + a fatty acid

Left side:
- an N-(fatty acyl)-L-lysine [N-(fatty acyl)-L-lysine zwitterion]: CHEBI:149736; formula C7H13N2O3R, charge 0; SMILES *C(=O)N[C@@H](CCCC[NH3+])C(=O)[O-]
- H2O [water]: CHEBI:15377; formula H2O, charge 0; SMILES O
Right side:
- L-lysine [L-lysinium(1+)]: CHEBI:32551; formula C6H15N2O2, charge 1; SMILES [NH3+]CCCC[C@H]([NH3+])C(=O)[O-]
- a fatty acid [fatty acid anion]: CHEBI:28868; formula CO2R, charge -1; SMILES *C(=O)[O-]
Reaction SMILES (left to right): *C(=O)N[C@@H](CCCC[NH3+])C(=O)[O-].[H]O[H]>>[NH3+]CCCC[C@H]([NH3+])C(=O)[O-].*C(=O)[O-]
Status: approved, chemically balanced.
Gene Ontology function: GO:0004046 aminoacylase activity
Specific form of: an N-fatty-acyl-L-alpha-amino acid + H2O = an L-alpha-amino acid + a fatty acid (RHEA:52628)
General form of 1 reaction(s):
- N-(9Z-octadecenoyl)-L-lysine + H2O = L-lysine + (9Z)-octadecenoate (RHEA:64192)

Literature: PMID:32271712
